Reaction: L-2-AMINO-ACID (MNXM527701) = H2O (WATER)
Not balanced or not checked.
Compounds:
- L-2-AMINO-ACID (MNXM527701; seedM:cpd27344), C2H4NO2*, charge 0, SMILES [*][C@H]([NH3+])C(=O)[O-]
- H2O (WATER; mnx:WATER), H2O, charge 0, SMILES [H]O[H]

The same reaction in each source database:
- ModelSEED: H2O = L-2-AMINO-ACID

Names: pancreatic carboxypeptidase A; CARBOXYPEPTIDASE-A-RXN.c; carboxypeptidase A; carboxypolypeptidase; tissue carboxypeptidase A
EC numbers: 3.4.17.1 (carboxypeptidase A)
Source identifiers: ModelSEED rxn19255
MetaNetX MNXR175343
